# METTL14 (methyltransferase 14, N6-adenosine-methyltransferase non-catalytic subunit)

Organism: Homo sapiens
Source: PhosphoSitePlus regulatory sites

Modified sites with a known effect (1):
- S399 phosphorylation: IERLRPKsPPPKSKS | function: molecular association, regulation | protein binding: METTL3 (induced) | PMID 27281194

Protein type: EC 2.1.1.62; METHYLTRANSFERASE; Methyltransferase
UniProt: Q9HCE5
